Pathway figure: Lysosome as the nutrient sensor and signaling hub of the cell
Paper: Emerging new roles of the lysosome and neuronal ceroid lipofuscinoses. Anil B. Mukherjee, et al. Mol Neurodegener. 2019;14:4. PMC6335712, F3

Caption: Lysosome as the nutrient sensor and signaling hub of the cell. Emerging evidence indicates that the lysosome in addition to performing its digestive function also acts as a signaling hub for regulating cellular metabolism. In growing cells, signals from amino acids (e.g. arginine, leucine etc), within the lysosomal lumen are integrated upstream of the Rag and Rheb GTPases to promote recruitment of mTORC1 on lysosomal membrane leading to its activation. Signals from other factors such as oxygen and growth factors are also integrated in this fashion by the AKT-TSC pathway. Upon activation, AKT relieves the TSC complex from inhibiting Rheb. The v-ATPase, Ragulator, Rag GTPases and SLC38A9 also participate in the complex process of mTORC1-translocation to the lysosomal membrane where it is activated. Disruption of one or more of these signaling inputs may impair mTORC1 signaling and its recruitment to the lysosomal membrane suppressing its kinase activity. It should be noted that in a nutrient replete state the mTORC1 activation stimulates cell proliferation (anabolic effect), whereas in nutrient depleted state mTORC1 is inactive allowing autophagic pathway to be active (catabolic effect). Most notably, inhibition of mTORC1 by rapamycin and its analogs has been reported to ameliorate pathology and increase lifespan. Abbreviations used: mTORC1, mechanistic target of rapamycin complex 1; AKT, Protein kinase B; TSC, Tuberous sclerosis complex; IGFR, Insulin-like growth factor receptor
